NSDHL (NAD(P) dependent steroid dehydrogenase-like)
Signalling relations curated in SPIKE. Organism: Homo sapiens.

Interacts with: MSMO1 (IP) [PMID 16713569]